Reaction: daidzein + H(+) = Anhydroglycinol
Mass and charge balanced.
Compounds:
- daidzein (MNXM1227; chebi:77764), C15H9O4, charge -1, SMILES O=C1C(C2=CC=C(O)C=C2)=COC2=C1C=CC([O-])=C2
- H(+) (MNXM1; mnx:PROTON), H, charge 1, SMILES [H+]
- Anhydroglycinol (MNXM5501; chebi:2727), C15H10O4, charge 0, SMILES OC1=CC=C2C(=C1)OC1=C2COC2=C1C=CC(O)=C2

The same reaction in each source database:
- KEGG: Daidzein <=> Anhydroglycinol
- ModelSEED: H+ + Daidzein = Anhydroglycinol

Names: R07725; rxn956_p; rxn956_m

Source identifiers: KEGG R07725, ModelSEED rxn07539, ModelSEED rxn33613, ModelSEED rxn33615
MetaNetX MNXR111318
